DDT
Rattus norvegicus, Comparative Toxicogenomics Database, MeSH D003634

DDT results in decreased expression of mRNA:
- Ace, Acss3, Adamts5, Alcam, Anpep, Anxa1, Arap2, Arfgef1, Arhgap5, Arhgap6, Arl2, Bcap29, Bcat1, Bche, Bmf, Bod1l1, Cadps, Cald1, Calhm2, Canx, Cbln1, Ccn2, Cd2ap, Cemip, Clec2g, Clstn2, Clu, Col11a1, Col4a5, Cpe, Crim1, Ctnna2, Ctnna3, Cyria, Dach1, Epas1, Fam171b, Fam50a, Fbxo32, Fgl2, Filip1l, Foxp2, Frmd3, Gcc2, Ghr, Golgb1, Golim4, H2ac20, Hook3, Igf1, Kdm7a, Lmbrd2, Lnpep, Lox, Lpp, Lrrfip1, Mab21l1, Manea, Map2, Matr3, Mfap3l, Mir34b, Mir34c, Mirlet7b, Mme, Mogs, Nlrp5, Ntn4, Pamr1, Pcdh20, Pcdh9, Pclo, Pde7b, Pdlim3, Phex, Pik3c2a, Pls3, Plxdc2, Pnpla8, Prex2, Prkaa2, Pros1, Qser1, Ranbp2, Rasef, Rb1cc1, Rcan2, Rcn2, Rlf, Rock2, Rsf1, S1pr1, Sacs, Sarnp, Sema5a, Sesn3, Setd2, Setx, Spcs3, Spp1, Sspn, Stc1, Stxbp6, Syne2, Tax1bp1, Tdrd7, Tet1, Thsd7a, Tmem245, Tmem47, Tmx3, Tnfrsf11b, Tp53inp1, Tpr, Trip11, Wfikkn2, Xdh, Zbtb20, Zdhhc20, Zfp608, Zfp704 (PMID 30207508)
- Arf1, Dnmt1, Dnmt3a, Dnmt3b, Enc1, Gabbr2, Gal, Hsp90ab1, Hspa4, Igf2, Msx1, Penk, Sst, Ttr (PMID 19797855)
- Cyp2b3, Cyp2d1, Fasn, Il6 (PMID 29477483)
- Il1r1, Nos2, Tnfrsf1a (PMID 11948501)
- Acat1 (PMID 32508177)
- Cyp19a1 (PMID 12035542)
- Tp53 (PMID 25410620)

DDT results in increased methylation of gene:
- Ablim1, Agmo, Alyref, Anapc11, Anks1b, Antxr1, Ap2a2, Arhgap10, Arhgef33, Atrnl1, Birc6, C13h1orf21, Camk2d, Capn2, Cd244, Cep170b, Ces1d, Clip4, Cmc1, Coq2, Csrnp3, Cyp2t1, Dclre1c, Def6, Dmd, Dok5, Dst, Dym, Egln2, Esrp1, Fam174a, Fan1, Fap, Fgd3, Fryl, Gcnt4, Gpnmb, Herpud2, Hipk3, Ibsp, Klk13, Krtap16-1, Loxhd1, Ly86, Ly9, M1ap, Mageb4, Mcur1, Mepe, Mir6333, Mitf, Mmadhc, Muc6, Nav1, Nhsl2, Nipal3, Nlrc5, Nrxn1, Nrxn3, Ntn1, Nvl, Ogfod3, Ogt, Or10ap2-ps1, Or2ak5f, Pard3, Pkp4, Pld4, Potem, Ppp2r2b, Rab4b, Ripk4, Rn5s, Rnf150, Rnf152, Rpl27-ps1, Sema4f, Sgip1, Shc4, Srebf2, St7, St8sia1, Stk11ip, Stpg1, Stx8, Taf9b, Tmem131l, Tp53bp2, Trdmt1, Tspan14, Tuba3b, Vti1a, Zc3h18, Zfp523 (PMID 30207508)
- Adgb, Aff2, Ank3, Arhgap31, Cacna1a, Calcrl, Ccr7, Cdca2, Cenpc, Chn1, Chst15, Clec2m, Defa8, Dnajc3, Dpyd, En2, Foxj3, Kif9, Manba, Mir23a, Mir24-2, Mir27a, Np4, Or10ak7f, Pcsk6, Pkhd1l1, Rps27a, Rps6kc1, Slco1a4, Slfn4, Spz1, Stpg2, Tmem39a, Tmtc2, Tpd52l3, Zfp157, Zswim4 (PMID 31682807)

DDT results in decreased methylation of gene:
- Abcc3, Adap2, Akp3, Ano3, Anxa13, Atp6v1c2, Brd9, Ca10, Ccdc85a, Clec16a, Cnksr3, Crot, Crx, Dhx29, Dtl, Dyrk2, Ecel1, Epha4, Fktn, Gpr88, Grm8, Kcnh8, Lyn, Mir484, Msra, Mtrex, Mxi1, Ncoa2, Nde1, Nfs1, Or10al27, Or10al6, Prkag2, Prkd1, Ros1, Senp17, Slc35d3, Slc9a9, Smox, Snx24, Spred2, Sulf1, Tagln3, Tbc1d4, Tbc1d8b, Tnn, Vom2r11, Vom2r37, Wac, Wwtr1, Zdhhc11 (PMID 31682807)
- Acsbg2, Arhgap15, Arsb, Cacna2d3, Clasp2, Dpy19l2, Enpp3, Gabrg3, Grm1, Hs3st2, Inhbc, Insr, Lgi2, Lpp, Lratd2, Luzp2, Ophn1, Or7g23c, Pgf, Phf3, Polq, Ptprm, Rftn1, RT1-Ba, RT1-Bb, Tbx21, Traf2, Usp25, Vom2r-ps142, Vrk2, Zpbp (PMID 30207508)

DDT results in increased expression of mRNA:
- Acta2, Actg2, Alas1, Atf3, Bgn, Btg2, Calb2, Cd34, Col1a1, Col3a1, Col4a1, Col6a1, Col6a2, Creb3l1, Des, Ebna1bp2, Egflam, Egr1, Egr2, Emilin2, Enc1, Fos, Fosb, Gpc3, Gsta1, Itga9, Junb, Lum, Mgp, Mir202, Mir374b, Mmp2, Myh11, Nid1, Pdgfra, Scarb1, Selenop, Sod3, Svs5, Tpm2, Uchl3, Vwa5a (PMID 30207508)
- ABCB1, Acss2, Ces1d, Cyp1a1, Cyp1a2, Cyp2a1, Cyp2a2, Esd, Esr1, Faslg, Gclc, Gsta2, Hspa5, Tgfb3 (PMID 29477483)
- Il1r1, Nos2, Ogg1, Tnfrsf1a (PMID 11948501)
- Mir190a, Mir190b (PMID 30421125)
- Dnmt1 (PMID 25410620)
- Grifin (PMID 19797855)
- Mir21 (PMID 32508177)

DDT results in increased activity of protein:
- Cyp2b1, Ephx1 (PMID 1372805)
- Esr1, Esr2 (PMID 9860891)
- Ggt1, Gpt (PMID 2387028)
- G6pd (PMID 12667599)
- Mapk1 (PMID 12523960)

DDT results in decreased expression of protein:
- Acat1 (PMID 32508177)
- Cyp3a2 (PMID 11948501)
- Gja1 (PMID 15082077)
- Gjb1 (PMID 8242434)
- Slc2a4 (PMID 31923579)
- Tp53 (PMID 25410620)
- Tp53inp1 (PMID 30421125)

DDT results in increased expression of protein:
- Cyp2b1, Cyp3a2 (PMID 11948501)
- Cyp2b2 (PMID 7595932)
- Dnmt1 (PMID 25410620)

DDT results in decreased activity of protein:
- Casp3 (PMID 10200566)
- Fshr (PMID 26895433)
- Ggt1 (PMID 9475050)

DDT affects the activity of protein:
- Adrb2, Fshr (PMID 17157474)

DDT binds to protein:
- Ar (PMID 14565775)

DDT results in decreased expression of mRNA alternative form:
- Cdkn2a (PMID 25410620)

DDT results in decreased expression of protein alternative form:
- Cdkn2a (PMID 25410620)

DDT results in increased methylation of promoter alternative form:
- Cdkn2a (PMID 25410620)

DDT results in decreased expression of protein modified form:
- Gja1 (PMID 15082077)

DDT results in increased degradation of protein:
- Gja1 (PMID 8313522)

DDT results in increased degradation of protein modified form:
- Gja1 (PMID 8824497)

DDT results in decreased secretion of protein:
- Ins1 (PMID 31923579)

DDT results in increased phosphorylation of protein:
- Mapk1 (PMID 12523960)

DDT results in increased methylation of promoter:
- Tp53 (PMID 25410620)

Interactions in context:
- DDT inhibits the reaction [TGFB1 protein results in increased activity of CASP3 protein] (PMID 10200566)
- [Polychlorinated Biphenyls co-treated with Dichlorodiphenyl Dichloroethylene co-treated with Dichlorodiphenyldichloroethane co-treated with DDT co-treated with Chlordan co-treated with nonachlor] inhibits the reaction [Fish Oils results in increased expression of CAT mRNA] (PMID 28659405)
- [Polychlorinated Biphenyls co-treated with DDT co-treated with Dichlorodiphenyl Dichloroethylene] results in increased expression of CYP1A1 mRNA (PMID 16036770)
- [DDT co-treated with Diethylnitrosamine] results in decreased expression of CYP2B1 mRNA (PMID 15885732)
- [DDT co-treated with Diethylnitrosamine] results in increased expression of CYP2B1 mRNA (PMID 15885732)
- [DDT co-treated with Diethylnitrosamine] results in decreased expression of CYP2B2 mRNA (PMID 15885732)
- [DDT co-treated with Diethylnitrosamine] results in increased expression of CYP2B2 mRNA (PMID 15885732)
- [DDT co-treated with Diethylnitrosamine] results in decreased expression of CYP3A2 mRNA (PMID 15885732)
- [DDT co-treated with Diethylnitrosamine] results in increased expression of CYP3A2 mRNA (PMID 15885732)
- [EGF protein co-treated with DDT] results in increased expression of MYC mRNA (PMID 12632255)
- [o,p'-DDT co-treated with Dichlorodiphenyl Dichloroethylene co-treated with Methoxychlor co-treated with Endosulfan co-treated with DDT] results in increased activity of ESR1 protein (PMID 9860891)
- [o,p'-DDT co-treated with Dichlorodiphenyl Dichloroethylene co-treated with Methoxychlor co-treated with Endosulfan co-treated with DDT] results in increased activity of ESR2 protein (PMID 9860891)
- DDT inhibits the reaction [FSHB protein binds to FSHR protein] (PMID 17157474)
- Inositol inhibits the reaction [DDT results in increased activity of G6PD protein] (PMID 12667599)
- Chloroquine inhibits the reaction [DDT results in increased degradation of GJA1 protein modified form] (PMID 8824497)
- Colchicine inhibits the reaction [DDT results in increased degradation of GJA1 protein modified form] (PMID 8824497)
- DDT results in decreased expression of and results in increased phosphorylation of GJA1 protein (PMID 8285856)
- [DDT co-treated with Diethylnitrosamine] results in decreased expression of GJB1 mRNA (PMID 15885732)
- [DDT co-treated with Diethylnitrosamine] results in increased expression of GJB1 mRNA (PMID 15885732)
- [DDT co-treated with Diethylnitrosamine] results in decreased expression of HNF1A mRNA (PMID 15885732)
- [DDT co-treated with Diethylnitrosamine] results in increased expression of HNF1A mRNA (PMID 15885732)
- [DDT co-treated with Diethylnitrosamine] results in decreased expression of OGG1 mRNA (PMID 15885732)
- [DDT co-treated with Diethylnitrosamine] results in increased expression of OGG1 mRNA (PMID 15885732)
- DDT inhibits the reaction [Hydrocortisone results in increased expression of PCK1 mRNA] (PMID 26647222)
- DDT analog inhibits the reaction [Dihydrotestosterone binds to SHBG protein] (PMID 9171990)
- DDT inhibits the reaction [Dihydrotestosterone binds to SHBG protein] (PMID 9171990)
- [Polychlorinated Biphenyls co-treated with Dichlorodiphenyl Dichloroethylene co-treated with Dichlorodiphenyldichloroethane co-treated with DDT co-treated with Chlordan co-treated with nonachlor] inhibits the reaction [Fish Oils results in increased expression of SOD1 mRNA] (PMID 28659405)

Effects on cell and tissue processes:
- DDT results in decreased arginine biosynthetic process, in Hepatocytes, Cells, Cultured (PMID 29477483)
- DDT results in decreased asparagine biosynthetic process, in Hepatocytes, Cells, Cultured (PMID 29477483)
- DDT results in increased aspartate biosynthetic process, in Hepatocytes, Cells, Cultured (PMID 29477483)
- DDT results in increased cell death, in Hepatocytes, Cells, Cultured (PMID 29477483)
- DDT affects cysteine biosynthetic process, in Hepatocytes, Cells, Cultured (PMID 29477483)
- DDT affects DNA methylation, in Ovarian Follicle, Granulosa Cells (PMID 30207508)
- DDT affects DNA methylation, in Embryonic Germ Cells (PMID 31079544)
- DDT affects DNA methylation, in Spermatogonia (PMID 31079544)
- DDT affects DNA methylation, in Spermatocytes (PMID 31079544)
- DDT affects DNA methylation, in Spermatids (PMID 31079544)
- DDT affects DNA methylation, in Spermatozoa (PMID 31079544)
- DDT affects DNA methylation on cytosine, in Spermatozoa (PMID 31682807)
- [Polychlorinated Biphenyls co-treated with Dichlorodiphenyl Dichloroethylene co-treated with Dichlorodiphenyldichloroethane co-treated with DDT co-treated with Chlordan co-treated with nonachlor] inhibits the reaction [[Fish Oils results in decreased DNA modification] which results in decreased abundance of 8-Hydroxy-2'-Deoxyguanosine], in Serum (PMID 28659405)
- DDT affects epigenetic regulation of gene expression, in Ovarian Follicle, Granulosa Cells (PMID 30207508)
- DDT affects fructose biosynthetic process, in Hepatocytes, Cells, Cultured (PMID 29477483)
- DDT results in decreased gap junction channel activity, in Liver, Epithelial Cells, Cell Line (PMID 26023933)
- Resveratrol inhibits the reaction [DDT results in decreased gap junction channel activity], in Liver, Epithelial Cells, Cell Line (PMID 26023933)
- tricyclodecane-9-yl-xanthogenate inhibits the reaction [DDT results in decreased gap junction channel activity], in Liver, Epithelial Cells, Cell Line (PMID 26023933)
- DDT results in increased glucarate biosynthetic process, in Hepatocytes, Cells, Cultured (PMID 29477483)
- DDT results in decreased gluconeogenesis, in Hepatocytes, Cells, Cultured (PMID 29477483)
- DDT results in decreased glucose catabolic process, in Hepatocytes, Cells, Cultured (PMID 29477483)
- DDT affects glucose import, in Muscle Fibers, Skeletal, Cell Line (PMID 31923579)
- [DDT affects glucose import] which results in decreased uptake of 2-(N-(7-nitrobenz-2-oxa-1,3-diazol-4-yl)amino)-2-deoxyglucose, in Muscle Fibers, Skeletal, Cell Line (PMID 31923579)
- INS1 protein affects the reaction [[DDT affects glucose import] which results in decreased uptake of 2-(N-(7-nitrobenz-2-oxa-1,3-diazol-4-yl)amino)-2-deoxyglucose], in Muscle Fibers, Skeletal, Cell Line (PMID 31923579)
- DDT results in decreased glycerol biosynthetic process, in Hepatocytes, Cells, Cultured (PMID 29477483)
- DDT affects glycine biosynthetic process, in Hepatocytes, Cells, Cultured (PMID 29477483)
- DDT results in increased inositol biosynthetic process, in Hepatocytes, Cells, Cultured (PMID 29477483)
- DDT results in decreased isoleucine biosynthetic process, in Hepatocytes, Cells, Cultured (PMID 29477483)
- DDT results in decreased leucine biosynthetic process, in Hepatocytes, Cells, Cultured (PMID 29477483)
- DDT affects linoleic acid metabolic process, in Hepatocytes, Cells, Cultured (PMID 29477483)
- DDT results in decreased lysine biosynthetic process, in Hepatocytes, Cells, Cultured (PMID 29477483)
- DDT results in decreased methionine biosynthetic process, in Hepatocytes, Cells, Cultured (PMID 29477483)
- DDT results in increased ncRNA transcription, in Ovarian Follicle, Granulosa Cells (PMID 30207508)
- DDT results in increased negative regulation of multicellular organism growth, in Body Regions (PMID 31682807)
- DDT results in decreased ornithine biosynthetic process, in Hepatocytes, Cells, Cultured (PMID 29477483)
- DDT results in decreased oxalate biosynthetic process, in Hepatocytes, Cells, Cultured (PMID 29477483)
- DDT results in increased palmitic acid biosynthetic process, in Hepatocytes, Cells, Cultured (PMID 29477483)
- DDT results in increased piRNA processing, in Ovarian Follicle, Granulosa Cells (PMID 30207508)
- [Polychlorinated Biphenyls co-treated with Dichlorodiphenyl Dichloroethylene co-treated with Dichlorodiphenyldichloroethane co-treated with DDT co-treated with Chlordan co-treated with nonachlor] inhibits the reaction [Fish Oils results in decreased positive regulation of epithelial cell proliferation], in Colon, Intestinal Mucosa (PMID 28659405)
- DDT results in decreased proline biosynthetic process, in Hepatocytes, Cells, Cultured (PMID 29477483)
- DDT affects reactive nitrogen species metabolic process, in Muscle Fibers, Skeletal, Cell Line (PMID 31923579)
- [DDT affects reactive nitrogen species metabolic process] which results in decreased abundance of Nitric Oxide, in Muscle Fibers, Skeletal, Cell Line (PMID 31923579)
- DDT affects reactive oxygen species metabolic process, in Muscle Fibers, Skeletal, Cell Line, Intracellular Space (PMID 31923579)
- DDT affects reactive oxygen species metabolic process, in Insulin-Secreting Cells, Cell Line, Intracellular Space (PMID 31923579)
- [DDT affects reactive oxygen species metabolic process] which results in increased abundance of Reactive Oxygen Species, in Muscle Fibers, Skeletal, Cell Line, Intracellular Space (PMID 31923579)
- [DDT affects reactive oxygen species metabolic process] which results in increased abundance of Reactive Oxygen Species, in Insulin-Secreting Cells, Cell Line, Intracellular Space (PMID 31923579)
- [Polychlorinated Biphenyls co-treated with Dichlorodiphenyl Dichloroethylene co-treated with Dichlorodiphenyldichloroethane co-treated with DDT co-treated with Chlordan co-treated with nonachlor] results in decreased response to lipid, in Colon, Intestinal Mucosa (PMID 28659405)
- [[Polychlorinated Biphenyls co-treated with Dichlorodiphenyl Dichloroethylene co-treated with Dichlorodiphenyldichloroethane co-treated with DDT co-treated with Chlordan co-treated with nonachlor] results in decreased response to lipid] which results in decreased susceptibility to Fish Oils, in Colon, Intestinal Mucosa (PMID 28659405)
- DDT affects superoxide anion generation, in Muscle Fibers, Skeletal, Cell Line (PMID 31923579)
- [DDT affects superoxide anion generation] which results in increased abundance of Peroxynitrous Acid, in Muscle Fibers, Skeletal, Cell Line (PMID 31923579)
- DDT results in decreased valine biosynthetic process, in Hepatocytes, Cells, Cultured (PMID 29477483)
